Carbamyl Phosphate
Aquarana catesbeiana, Comparative Toxicogenomics Database, MeSH D002221

Interactions in context:
- [Ammonium Chloride co-treated with CPS1 protein] results in increased chemical synthesis of Carbamyl Phosphate (PMID 12738780)
